Pld4 (MGI:MGI:2144765)
GO-CAM causal activity model. Organism: Mus musculus.

Annotated activities:
- Pld4 acts causally upstream of or within hematopoietic progenitor cell differentiation [PMID 24029230]
- Pld4 acts causally upstream of or within phagocytosis (occurs in mature microglial cell) [PMID 22102906]
- Pld4 has not D-type glycerophospholipase activity [PMID 21085684]
- Pld4 has protein binding; input Syp [PMID 18706977]
Other statements:
- Pld4 (located in endoplasmic reticulum) [PMID 21085684]
- Pld4 (located in nucleus (part of mature microglial cell)) [PMID 22102906]
- Pld4 (located in phagocytic vesicle (part of mature microglial cell)) [PMID 22102906]
- Pld4 (located in trans-Golgi network membrane) [PMID 21085684]